Pathway figure: High-Resolution Crystal Structure of Muscle Phosphoglycerate Mutase Provides Insight into Its Nuclear Import and Role
Paper: High-Resolution Crystal Structure of Muscle Phosphoglycerate Mutase Provides Insight into Its Nuclear Import and Role. Janusz Wiśniewski, et al. Int J Mol Sci. 2022 Nov;23(21):13198. PMC9656839, F8
Automatic matches of the figure's words to Homo sapiens gene names (unchecked): IGF1R, IRS2, IRS1, TSC1, TSC2, RHEB, MTOR, PDK1, PGAM2
Automatic matches of the figure's words to Mus musculus gene names (unchecked): Igf1r, Irs2, Irs1, Tsc1, Tsc2, Rheb, Mtor, Pdk1, Pgam2

Caption: Schematic representation of the insulin/IGF1R–PI3K–AKT–mTOR signaling pathway and its impact on the subcellular distribution of PGAM2. The regulatory function of 14-3-3ζ/δ on the pathway is also included in the scheme. Arrows: green—activation; red—inhibition; black—translocation/targeting.
